Insulin signalling pathway in normal cells
Molecular Modulation of Osteoblasts and Osteoclasts in Type 2 Diabetes. Selvalakshmi Rathinavelu, et al. J Diabetes Res. 2018;2018:6354787. PMC6247387, F1

Possible Homo sapiens genes, matched automatically to the figure's text: AKT1, AKT2, RBFOX1, SLC2A4, PIK3R6, PIK3R5, PIK3R4, PIK3CB, PIK3CD, PIK3R3, PIK3CA, PIK3CG, AKT3
